Gucy1a2-Gucy1b1 complex
Organism: Mus musculus
Source: CORUM 5.0

Subunits:
1. Gucy1a2
2. Gucy1b1